MNXR203090: reaction in the MetaNetX namespace

Reaction: GDP (MNXM1103285) + dCTP (MNXM360) = GTP (MNXM1103553) + dCDP (MNXM411)
Mass and charge balanced.
Compounds:
- GDP (MNXM1103285; chebi:58189), C10H12N5O11P2, charge -3, SMILES NC1=NC2=C(N=CN2[C@@H]2O[C@H](COP(=O)([O-])OP(=O)([O-])[O-])[C@@H](O)[C@H]2O)C(=O)N1
- dCTP (MNXM360; chebi:61481), C9H12N3O13P3, charge -4, SMILES NC1=NC(=O)N([C@H]2C[C@H](O)[C@@H](COP(=O)([O-])OP(=O)([O-])OP(=O)([O-])[O-])O2)C=C1
- GTP (MNXM1103553; chebi:37565), C10H12N5O14P3, charge -4, SMILES NC1=NC2=C(N=CN2[C@@H]2O[C@H](COP(=O)([O-])OP(=O)([O-])OP(=O)([O-])[O-])[C@@H](O)[C@H]2O)C(=O)N1
- dCDP (MNXM411; chebi:58593), C9H12N3O10P2, charge -3, SMILES NC1=NC(=O)N([C@H]2C[C@H](O)[C@@H](COP(=O)([O-])OP(=O)([O-])[O-])O2)C=C1

The same reaction in each source database:
- Rhea 79875: dCDP + GTP = dCTP + GDP
